dTDP-beta-L-rhamnose:NADP+ 4-oxidoreductase
KEGG reaction R02777
Also called: dTDP-6-deoxy-L-mannose:NADP+ 4-oxidoreductase

Equation:
dTDP-L-rhamnose + NADP+ <=> dTDP-4-dehydro-beta-L-rhamnose + NADPH + H+

Compounds:
NADPH (C00005, C21H30N7O17P3)
NADP+ (C00006, C21H29N7O17P3)
H+ (C00080, H)
dTDP-4-dehydro-beta-L-rhamnose (C00688, C16H24N2O15P2)
dTDP-L-rhamnose (C03319, C16H26N2O15P2)

Substrate-product pairs:
NADPH / NADP+ (RC00001)
dTDP-4-dehydro-beta-L-rhamnose / dTDP-L-rhamnose (RC00182)

Pathways:
Streptomycin biosynthesis (map00521)
Polyketide sugar unit biosynthesis (map00523)
Biosynthesis of various nucleotide sugars (map00541)
Metabolic pathways (map01100)
Biosynthesis of secondary metabolites (map01110)
Biosynthesis of nucleotide sugars (map01250)

Modules:
dTDP-L-Rha biosynthesis, Glc-1P => dTDP-L-Rha (M00793)

Enzymes:
dTDP-4-dehydrorhamnose reductase (EC 1.1.1.133)

Orthologs:
dTDP-4-dehydrorhamnose reductase (rfbD, rmlD, K00067): E. coli rfbD
dTDP-4-dehydrorhamnose 3,5-epimerase/reductase (rfbCD, rmlCD, K23987)

Cross-references:
RHEA: 21799
